MNXR187873: reaction in the MetaNetX namespace

Reaction: S-adenosyl-L-homocysteine + 3-all trans-hexaprenyl-4-amino-5-methoxybenzoate + H(+) = S-adenosyl-L-methionine + 4-amino-5-hydroxy-3-(all-trans-hexaprenyl)benzoate
Mass and charge balanced.

The same reaction in each source database:
- ModelSEED rxn48226: S-Adenosyl-L-methionine + 3-hexaprenyl-4-amino-5-hydroxybenzoate = S-Adenosyl-homocysteine + H+ + 3-hexaprenyl-4-amino-5-methoxybenzoate
